MNXR203811: reaction in the MetaNetX namespace

Reaction: CMP + an N(4)-{alpha-Neu5Ac-(2->6)-beta-D-Gal-(1->4)-beta-D-GlcNAc-(1->2)-alpha-D-Man-(1->3)-[beta-D-Gal-(1->4)-beta-D-GlcNAc-(1->2)-alpha-D-Man-(1->6)]-beta-D-Man-(1->4)-beta-D-GlcNAc-(1->4)-[alpha-L-Fuc-(1->6)]-beta-D-GlcNAc}-L-asparaginyl-[protein] = CMP-N-acetyl-beta-neuraminate + an N(4)-{beta-D-Gal-(1->4)-beta-D-GlcNAc-(1->2)-alpha-D-Man-(1->3)-[beta-D-Gal-(1->4)-beta-D-GlcNAc-(1->2)-alpha-D-Man-(1->6)]-beta-D-Man-(1->4)-beta-D-GlcNAc-(1->4)-[alpha-L-Fuc-(1->6)]-beta-D-GlcNAc}-L-asparaginyl-[protein]
Not balanced or not checked.
Compounds:
- CMP (MNXM1103302; chebi:60377), C9H12N3O8P, charge -2, SMILES NC1=NC(=O)N([C@@H]2O[C@H](COP(=O)([O-])[O-])[C@@H](O)[C@H]2O)C=C1
- an N(4)-{alpha-Neu5Ac-(2->6)-beta-D-Gal-(1->4)-beta-D-GlcNAc-(1->2)-alpha-D-Man-(1->3)-[beta-D-Gal-(1->4)-beta-D-GlcNAc-(1->2)-alpha-D-Man-(1->6)]-beta-D-Man-(1->4)-beta-D-GlcNAc-(1->4)-[alpha-L-Fuc-(1->6)]-beta-D-GlcNAc}-L-asparaginyl-[protein] (MNXM1563546; rheaG:20251)
- CMP-N-acetyl-beta-neuraminate (MNXM1103953; chebi:57812), C20H29N4O16P, charge -2, SMILES CC(=O)N[C@H]1[C@H]([C@H](O)[C@H](O)CO)O[C@](OP(=O)([O-])OC[C@H]2O[C@@H](N3C=CC(N)=NC3=O)[C@H](O)[C@@H]2O)(C(=O)[O-])C[C@@H]1O
- an N(4)-{beta-D-Gal-(1->4)-beta-D-GlcNAc-(1->2)-alpha-D-Man-(1->3)-[beta-D-Gal-(1->4)-beta-D-GlcNAc-(1->2)-alpha-D-Man-(1->6)]-beta-D-Man-(1->4)-beta-D-GlcNAc-(1->4)-[alpha-L-Fuc-(1->6)]-beta-D-GlcNAc}-L-asparaginyl-[protein] (MNXM1563545; rheaG:20250)

The same reaction in each source database:
- Rhea 83927: an N(4)-{beta-D-Gal-(1->4)-beta-D-GlcNAc-(1->2)-alpha-D-Man-(1->3)-[beta-D-Gal-(1->4)-beta-D-GlcNAc-(1->2)-alpha-D-Man-(1->6)]-beta-D-Man-(1->4)-beta-D-GlcNAc-(1->4)-[alpha-L-Fuc-(1->6)]-beta-D-GlcNAc}-L-asparaginyl-[protein] + CMP-N-acetyl-beta-neuraminate = an N(4)-{alpha-Neu5Ac-(2->6)-beta-D-Gal-(1->4)-beta-D-GlcNAc-(1->2)-alpha-D-Man-(1->3)-[beta-D-Gal-(1->4)-beta-D-GlcNAc-(1->2)-alpha-D-Man-(1->6)]-beta-D-Man-(1->4)-beta-D-GlcNAc-(1->4)-[alpha-L-Fuc-(1->6)]-beta-D-GlcNAc}-L-asparaginyl-[protein] + CMP + H(+)
